Type: metabolite

Targets:
- DP1 receptor [PTGDR] (agonist, full agonist; pKd 7.0; human; PMID 9579725)
- DP2 receptor [PTGDR2] (agonist, full agonist; pKi 8.2; human; PMID 12466225)
- DP2 receptor [Ptgdr2] (agonist, full agonist; pKi 6.4; mouse; PMID 12721327)

Ligand: Δ12-PGJ2